Category: Squamous cell carcinoma of the hypopharynx
Organism: Homo sapiens
Source: DisGeNet, disease

Members (3):
- ING1, PTEN, TNFRSF10B